Organism: Homo sapiens

Regulation collected from pathway and interaction resources:
1. DEPDC5+NPRL2+NPRL3 complex inhibits [this gene product] [SIGNOR; PMID 23723238]
2. RNF152 (E3 ubiquitin-protein ligase RNF152) inhibits [this gene product] [SIGNOR; PMID 25936802]
3. Binding partners, no direction known: LAMTOR1 [HINT, IntAct; PMID 22980980, 25561175, 25567906, 28935770, 29158492, 31601708, 31672913, 31704029, 32868926, 33961781, 35338845, 36103527, 36697823]; NOL8 [HPRD, Lit-BM-17; PMID 14660641]; [this gene product] [HINT, HPRD; PMID 11073942, 31601764]; RRAGC [HINT, HPRD, IntAct, Lit-BM-17, SPIKE, Wang; PMID 11073942, 20381137, 21816923, 22424946, 24337580, 25561175, 25567906, 28935770, 29590090, 31601708, 31601764, 31672913, 31704029, 32868926, 33961781, 35338845, 36103527, 36697823, 37398436, 16189514, 21981924, 23184942, 25936802, 26186194, 16713569]; RRAGD [HINT, IntAct, Lit-BM-17, SPIKE, Wang; PMID 11073942, 22424946, 25561175, 33961781, 26186194, 16189514]; SLC38A9 [HINT, IntAct; PMID 25561175, 25567906, 32433612, 32868926, 33961781, 36103527]

Intercellular roles and location: intracellular

Target: RRAGA
Identifier: Q7L523
Protein name: Ras-related GTP-binding protein A